Possible Homo sapiens genes, matched automatically to the figure's text: JAK2, JAK3, TSLP, JAK1, BCR, SYK

Caption: Tyrosine kinases in the development of atopic dermatitis. Barrier impairment is one of the initial steps in the pathogenesis of atopic dermatitis which leads to the production of TSLP by keratinocytes that activates dendritic cells in a Jak1/Jak2 dependent manner in the skin. Proinflammatory mediators produced by dendritic cells and keratinocytes drive the activation and differentiation of CD4+ T cells toward the TH2 phenotype. Activated TH2 cells produce several cytokines including IL-4 and IL-13 which promote isotype switch and IgE production in B cells acting through receptors with the common γ chain (γc) utilizing the Jak1/Jak3 heterodimer. Additionally, intact B cell receptor (BCR) signaling involving Src-family kinases (SFK) and Syk is essential for normal B cell development. Downstream effector cells like mast cells recognize IgE through FcεRI in a Src-family and Syk dependent manner leading to degranulation and the production of proinflammatory mediators contributing to the development of atopic dermatitis. There are several feedback loops and shortcuts in this pathway facilitating inflammation utilizing tyrosine kinases. TH2 cytokines also promote the activation of keratinocytes and effector immune cells like mast cells requiring intact Jak signaling. Activation of mast cells through IL-3R/Jak2/Stat5 pathway was also found to be important in allergen-induced dermatitis in mice. Furthermore, TSLP and TH2 cytokines acting through a Jak dependent manner in sensory neurons were found to mediate pruritus in atopic dermatitis in addition to mast cell-derived compounds such as histamine.
Paper: Tyrosine Kinases in Autoimmune and Inflammatory Skin Diseases. Kata P. Szilveszter, et al. Front Immunol. 2019;10:1862. PMC6697022, F2
Pathway figure: Tyrosine kinases in the development of atopic dermatitis
